Plp1 (MGI:MGI:97623)
GO-CAM causal activity model. Organism: Mus musculus.

Annotated activities:
- Plp1 acts causally upstream of or within cell maturation (occurs in optic nerve; results in maturation of oligodendrocyte) [mutant phenotype: PMID 11746780]
- Plp1 acts causally upstream of or within myelination [mutant phenotype: PMID 1373175]
- Plp1 acts causally upstream of or within long-chain fatty acid biosynthetic process [mutant phenotype: PMID 1150661]
- Plp1 acts causally upstream of or within central nervous system myelination (occurs in spinal cord) [mutant phenotype: PMID 1694232]
- Plp1 acts causally upstream of or within astrocyte development [genetic interaction: PMID 24038504]
- Plp1 acts causally upstream of or within positive regulation of gene expression [mutant phenotype: PMID 1373175]
- Plp1 acts causally upstream of or within inflammatory response [genetic interaction: PMID 24038504]
- Plp1 acts causally upstream of or within axon ensheathment [mutant phenotype: PMID 14169723]
- Plp1 acts causally upstream of or within axon development [genetic interaction: PMID 24038504]
- Plp1 has protein binding; input Dusp6 [physical interaction: PMID 15284227]
Other statements:
- Plp1 (located in myelin sheath (part of oligodendrocyte)) [direct assay: PMID 20578039]
- Plp1 (located in myelin sheath (part of spinal cord)) [direct assay: PMID 1694232]